Organism: Homo sapiens
EC: 1.3.1.38
Copies in the complex: 2

## Reactions catalysed
(2E)-Hexenoyl-CoA + NADPH => Hexanoyl-CoA + NADP
(2E)-Octenoyl-CoA + NADPH => Octanoyl-CoA + NADP
(2E)-Decenoyl-CoA + NADPH => Decanoyl-CoA + NADP
(2E)-Dodecenoyl-CoA + NADPH => Lauroyl-CoA + NADP
(2E)-Tetradecenoyl-CoA + NADPH => Tetradecanoyl-CoA  + NADP
(2E)-Hexadecenoyl-CoA + NADPH => Palmityl-CoA + NADP

## Function
Catalyzes the reduction of trans-2-enoyl-CoA to acyl-CoA with chain length from C6 to C16 in an NADPH-dependent manner with preference to medium chain length substrate. May have a role in the mitochondrial synthesis of fatty acids.

Enzyme or complex: Trans-2-enoyl-CoA reductase, mitochondrial (MECR, UniProt Q9BV79)